Reactions and enzymes of one metabolic pathway
1. (6R)-L-threo-5,6,7,8-tetrahydrobiopterin + NADP+ = (6R)-6-lactoyl-5,6,7,8-tetrahydropterin + NADPH + H+
   enzyme: no enzyme assigned
   note: natural substrates
   ids: MetaCyc RXN-13223
2. (6R)-6-lactoyl-5,6,7,8-tetrahydropterin + NADP+ = (6R)-6-pyruvoyl-5,6,7,8-tetrahydropterin + NADPH + H+
   enzyme: 6-pyruvoyltetrahydropterin 2'-reductase (EC 1.1.1.220)
   note: natural substrates
   ids: MetaCyc 1.1.1.220-RXN
3. GTP + H2O = formate + 7,8-dihydroneopterin 3'-triphosphate
   enzyme: GTP cyclohydrolase I (EC 3.5.4.16) [Homo sapiens GCH1; Mus musculus Gch1; Saccharomyces cerevisiae S288C FOL2; Escherichia coli K-12 folE; Arabidopsis thaliana GCH1; Bacillus subtilis subsp. subtilis str. 168 folE, folE2]
   note: four-step reaction (see R00428+R05046+R05048+R04639); natural substrates
   ids: KEGG R00424; MetaCyc GTP-CYCLOHYDRO-I-RXN; SABIO-RK 9177; BRENDA BR22737
4. 7,8-dihydroneopterin 3'-triphosphate = 6-pyruvoyl-5,6,7,8-tetrahydropterin + triphosphate
   enzyme: 6-pyruvoyltetrahydropterin synthase (EC 4.2.3.12) [Homo sapiens PTS; Mus musculus Pts]
   note: natural substrates
   ids: KEGG R04286; MetaCyc 4.2.3.12-RXN; SABIO-RK 9435; BRENDA BR48350
Gene names in square brackets are Swiss-Prot proteins with that EC number.

Pathway: threo-tetrahydrobiopterin biosynthesis (MetaCyc pathway; reactions matched in BKMS-react)